Cenpm: innate immunity interactions
Curated in InnateDB. Organism: Mus musculus.

- Stat4 interacts with Cenpm (transcriptional regulation; Cenpm dna). chromatin immunoprecipitation array, CD4-positive helper T cell, PMID 19710469